Pathway figure: Gac/Rsm, D-GMP signaling pathways, Psl polysaccharide biosynthesis pathway, and Pel polysaccharide biosynthesis pathway in contribution to the biofilm formation pathway in P
Paper: Transcriptome Analysis of Pseudomonas aeruginosa Biofilm Following the Exposure to Malaysian Stingless Bee Honey. Nesrin Seder, et al. Adv Appl Bioinform Chem. 2021;14:1-11. PMC7814656, Figure 4
Text mining of the figure suggests these Homo sapiens genes: SAG, DLD, RET, PSEN1

Caption: Schematic diagram of the Gac/Rsm, D-GMP signaling pathways, Psl polysaccharide biosynthesis pathway, and Pel polysaccharide biosynthesis pathway in contribution to the biofilm formation pathway in P. aeruginosa. Green color indicates down-regulated genes, red color up-regulated genes, → stands for induction, Р stands for suppression, P stands for phosphorylation, and e stands for expression.
